RHEA:62868: 9,10-dihydroxy-7-methoxy-3-(2-oxopropyl)-1H-benzo[g]isochromen-1-one + NADPH + O2 + H(+) = methyl 2-[(3S)-9,10-dihydroxy-7-methoxy-1-oxo-1H,3H,4H-naphtho[2,3-c]pyran-3-yl]acetate + NADP(+) + H2O

Left side:
- 9,10-dihydroxy-7-methoxy-3-(2-oxopropyl)-1H-benzo[g]isochromen-1-one: CHEBI:146010; formula C17H14O6, charge 0; SMILES COc1cc(O)c2c(O)c3c(=O)oc(CC(C)=O)cc3cc2c1
- NADPH [NADPH(4−)]: CHEBI:57783; formula C21H26N7O17P3, charge -4; SMILES NC(=O)C1=CN([C@@H]2O[C@H](COP(=O)([O-])OP(=O)([O-])OC[C@H]3O[C@@H](n4cnc5c(N)ncnc54)[C@H](OP(=O)([O-])[O-])[C@@H]3O)[C@@H](O)[C@H]2O)C=CC1
- O2 [dioxygen]: CHEBI:15379; formula O2, charge 0; SMILES O=O
- H(+) [hydron]: CHEBI:15378; formula H, charge 1; SMILES [H+]
Right side:
- methyl 2-[(3S)-9,10-dihydroxy-7-methoxy-1-oxo-1H,3H,4H-naphtho[2,3-c]pyran-3-yl]acetate: CHEBI:146012; formula C17H14O7, charge 0; SMILES COC(=O)Cc1cc2cc3cc(OC)cc(O)c3c(O)c2c(=O)o1
- NADP(+) [NADP(3−)]: CHEBI:58349; formula C21H25N7O17P3, charge -3; SMILES NC(=O)c1ccc[n+]([C@@H]2O[C@H](COP(=O)([O-])OP(=O)([O-])OC[C@H]3O[C@@H](n4cnc5c(N)ncnc54)[C@H](OP(=O)([O-])[O-])[C@@H]3O)[C@@H](O)[C@H]2O)c1
- H2O [water]: CHEBI:15377; formula H2O, charge 0; SMILES O
Reaction SMILES (left to right): COC1=CC2=C\C3=C(C(=O)O\C(CC(C)=O)=C/3)/C(O)=C\2C(O)=C1.NC(=O)C1=CN([C@@H]2O[C@H](COP(=O)([O-])OP(=O)([O-])OC[C@H]3O[C@@H](N4C=NC5=C4N=CN=C5N)[C@H](OP(=O)([O-])[O-])[C@@H]3O)[C@@H](O)[C@H]2O)C=CC1.O=O.[H+]>>COC(=O)C/C1=C/C2=C(C(=O)O1)/C(O)=C1/C(O)=CC(OC)=C/C1=C\2.NC(=O)C1=CC=C[N+]([C@@H]2O[C@H](COP(=O)([O-])OP(=O)([O-])OC[C@H]3O[C@@H](N4C=NC5=C4N=CN=C5N)[C@H](OP(=O)([O-])[O-])[C@@H]3O)[C@@H](O)[C@H]2O)=C1.[H]O[H]
Status: approved, chemically balanced.

Enzymes curated in Swiss-Prot (1 proteins, 1 organisms):
- Paecilomyces variotii (Byssochlamys spectabilis): VdtE, FAD-binding monooxygenase VdtE (A0A443HK11; physiological direction left-to-right; experimental; PMID:31045362)

Literature: PMID:31045362
